One subsystem of Haecon_GEMv05, a genome-scale metabolic model of Haemonchus contortus: 10 reactions and 2 genes.

1. MAR02906, EC 2.3.1.21
   CoA + tricosanoylcarnitine <-> L-carnitine + tricosanoyl-CoA  (cytosol)
   Genes: V3C99_010763

2. MAR02783
   L-carnitine [cytosol] + malonyl-carnitine [endoplasmic reticulum] <-> L-carnitine [endoplasmic reticulum] + malonyl-carnitine [cytosol]
   Genes: V3C99_009636
   Evidence: PMID 14598172, 18406340, 6361812, 8132483, 1735445, 1988962, 2351134, 2355017, 7892212

3. MAR02909, EC 2.3.1.21
   CoA + tetracosanoylcarnitine <-> L-carnitine + tetracosanoyl-CoA  (cytosol)
   Genes: V3C99_010763

4. MAR02912, EC 2.3.1.21
   (15Z)-tetracosenoyl-CoA + L-carnitine <-> (15Z)-tetracosenoylcarnitine + CoA  (cytosol)
   Genes: V3C99_010763

5. MAR02915, EC 2.3.1.21
   CoA + hexacosanoylcarnitine <-> hexacosanoyl-CoA + L-carnitine  (cytosol)
   Genes: V3C99_010763

6. MAR02918, EC 2.3.1.21
   CoA + hexacosenoylcarnitine <-> hexacosenoyl-CoA + L-carnitine  (cytosol)
   Genes: V3C99_010763

7. MAR02921, EC 2.3.1.21
   (9Z,12Z,15Z,18Z,21Z)-tetracosapentaenoyl-CoA + L-carnitine <-> (9Z,12Z,15Z,18Z,21Z)-tetracosapentaenoylcarnitine + CoA  (cytosol)
   Genes: V3C99_010763

8. MAR02924, EC 2.3.1.21
   (9Z,12Z,15Z,18Z)-tetracosatetraenoyl-CoA + L-carnitine <-> (9Z,12Z,15Z,18Z)-tetracosatetraenoylcarnitine + CoA  (cytosol)
   Genes: V3C99_010763

9. MAR02927, EC 2.3.1.21
   (6Z,9Z,12Z,15Z,18Z)-tetracosapentaenoyl-CoA + L-carnitine <-> (6Z,9Z,12Z,15Z,18Z)-tetracosapentaenoylcarnitine + CoA  (cytosol)
   Genes: V3C99_010763

10. MAR02930, EC 2.3.1.21
   (6Z,9Z,12Z,15Z,18Z,21Z)-tetracosahexaenoyl-CoA + L-carnitine <-> (6Z,9Z,12Z,15Z,18Z,21Z)-tetracosahexaenoylcarnitine + CoA  (cytosol)
   Genes: V3C99_010763

Genes: V3C99_009636, V3C99_010763

Subsystem: Carnitine shuttle (endoplasmic reticular)